lepr (ZFIN:ZDB-GENE-080104-1)
GO-CAM causal activity model. Organism: Danio rerio.

Annotated activities:
- lepr acts causally upstream of or within response to glucose [mutant phenotype: PMID 26903647]
- lepr acts causally upstream of or within type B pancreatic cell development [mutant phenotype: PMID 26903647]
- lepr acts causally upstream of or within camera-type eye development [mutant phenotype: PMID 22841760]
- lepr acts causally upstream of or within inner ear development [mutant phenotype: PMID 22841760]
- lepr acts causally upstream of or within nervous system development [mutant phenotype: PMID 22841760]